MNXR120400: reaction in the MetaNetX namespace

Reaction: NAD(P) + arabidopaldehyde + H2O = NAD(P)H + arabidopate
Not balanced or not checked.
Compounds:
- NAD(P) (MNXM137; metacycM:NAD-P-OR-NOP), C21H25N7O14P2*, charge -1, SMILES [*]O[C@@H]1[C@H](O)[C@@H](COP(=O)([O-])OP(=O)([O-])OC[C@H]2O[C@@H]([N+]3=CC=CC(C(N)=O)=C3)[C@H](O)[C@@H]2O)O[C@H]1N1C=NC2=C(N)N=CN=C21
- arabidopaldehyde (MNXM163757; metacycM:CPD-18128), C9H5O5, charge -1, SMILES O=C/C=C/C1=CC(=O)OC(C(=O)[O-])=C1
- H2O (WATER; mnx:WATER), H2O, charge 0, SMILES [H]O[H]
- NAD(P)H (MNXM162231; metacycM:NADH-P-OR-NOP), C21H26N7O14P2*, charge -2, SMILES [*]O[C@@H]1[C@H](O)[C@@H](COP(=O)([O-])OP(=O)([O-])OC[C@H]2O[C@@H](N3C=CCC(C(N)=O)=C3)[C@H](O)[C@@H]2O)O[C@H]1N1C=NC2=C1N=CN=C2N
- arabidopate (MNXM167075; metacycM:CPD-18130), C9H4O6, charge -2, SMILES O=C([O-])/C=C/C1=CC(=O)OC(C(=O)[O-])=C1
EC numbers: 1.2.1

The same reaction in each source database:
- MetaCyc RXN-16812: arabidopaldehyde + NAD(P)+ + H2O => arabidopate + NAD(P)H + 2 H+
- ModelSEED rxn47668: H2O + NAD-P-OR-NOP + arabidopaldehyde = 2 H+ + NADH-P-OR-NOP + arabidopate
